MNXR140633: reaction in the MetaNetX namespace

Reaction: 8-O-methylfusarubin alcohol (MNXM163700) = 8-O-methylnectriafurone (MNXM166709)
Not balanced or not checked.
Compounds:
- 8-O-methylfusarubin alcohol (MNXM163700; metacycM:CPD-18186), C16H16O7, charge 0, SMILES COC1=CC(OC)=C(O)C2=C1C(=O)C(CO)=C(CC(C)=O)C2=O
- 8-O-methylnectriafurone (MNXM166709; metacycM:CPD-18188), C16H14O7, charge 0, SMILES COC1=CC(OC)=C(O)C2=C1C(=O)C1=COC(C(C)O)=C1C2=O

The same reaction in each source database:
- MetaCyc RXN-16863: 8-O-methylfusarubin alcohol => 8-O-methylnectriafurone
- ModelSEED rxn45794: 8-O-methylfusarubin alcohol = 2 H+ + 8-O-methylnectriafurone
